Curated chemical-gene interactions, Comparative Toxicogenomics Database
Organism: organism not stated

The compound results in decreased activity of protein:
- PTGS2 (PMID 14510637)

Interactions in context:
- genapol X 080 analog inhibits the reaction [the compound results in decreased activity of PTGS2 protein] (PMID 14510637)

Compound: DuP 697 (MeSH C064874)
